# Alzheimer Disease, Early Onset
Organism: Homo sapiens
Source: DisGeNet, disease

Members (83):
A2M, ABCA7, ABI3, ACE, ACHE, AMFR, APBB2, APOE, APP, ARC, ATP5F1A, BACE1, BAX, BCHE, BCL2, BDNF, BIN1, BLMH, CALM1, CASP3, CD2AP, CD33, CHRNA7, CHRNB2, CLU, CR1, CRH, CST3, CYP2D6, CYP46A1, DHCR24, DPYSL2, EIF2S1, ENO1, EPHA1, ESR1, F2, GAPDHS, GSK3B, HFE, HLA-DRB5, HMOX1, IDE, IGF1, IGF1R, IGF2, IGF2R, IL1B, INS, INSR
LEP, MAOB, MAPT, MPO, MS4A4A, MTHFR, NCSTN, NOS3, NPY, PAXIP1, PCDH11X, PICALM, PLAU, PLCG2, PPARG, PRNP, PSEN1, PSEN2, PYY, RELN, SLC2A4, SLC30A4, SLC30A6, SOD2, SORL1, TF, TFAM, TNF, TPI1, TPP1, TREM2, VEGFA, VSNL1